MNXR121238: reaction in the MetaNetX namespace

Reaction: S-nitrosoglutathione (MNXM1095288) + [Protein]-L-cysteine (MNXM73306) = a [protein] 3-nitrosothio-L-alanine (MNXM164442) + glutathione (MNXM490899)
Not balanced or not checked.
Compounds:
- S-nitrosoglutathione (MNXM1095288; chebi:145544), C10H15N4O7S, charge -1, SMILES [NH3+][C@@H](CCC(=O)N[C@@H](CSN=O)C(=O)NCC(=O)[O-])C(=O)[O-]
- [Protein]-L-cysteine (MNXM73306; keggC:C02743), C4H6N2O2S*2, charge 0, SMILES [*]NC(=O)[C@H](CS)NC([*])=O
- a [protein] 3-nitrosothio-L-alanine (MNXM164442; metacycM:Protein-nitrosothiol-L-alanine), C3H4N2O2S*2, charge 0, SMILES [*]N[C@@H](CSN=O)C([*])=O
- glutathione (MNXM490899; chebi:57925), C10H16N3O6S, charge -1, SMILES [NH3+][C@@H](CCC(=O)N[C@@H](CS)C(=O)NCC(=O)[O-])C(=O)[O-]

The same reaction in each source database:
- MetaCyc RXN-17887: a [protein] 3-nitrosothio-L-alanine + glutathione <=> a [protein]-L-cysteine + S-nitrosoglutathione
